# SCF(TIR1) ubiquitin ligase complex, variant CUL2-RBX1B-ASK14
Organism: Arabidopsis thaliana
Complex Portal accession: CPX-1591
Also called: CRL1 complex; Cullin-RING Ligase 1 complex; Cullin-RING ubiquitin Ligase 1 complex; Cullin-Really Interesting New Gene E3 Ligase 1; Cullin-RING E3 ubiquitin ligase 1; SCF-TIR1 ubiquitin-ligase complex
Assembly: Heterotetramer

SCF-TIR1 is a member of the SCF (Skp1-Cullin-F-box) E3 ubiquitin ligase family, which catalyse the last step of ubiquitination cascade, promoting transfer of ubiquitin from an E2 enzyme to form a covalent bond with a substrate lysine. It perceives auxin signal and degrades Aux/IAA transcription repressors.

Properties: CUL2 is elongated and functions as a scaffold in the complex. ASK14 binds to the N-terminal region of CUL2 and acts as an adapter recruiting the F-box protein TIR1 which binds to indole-3-acetic acid (IAA) and the substrate, Aux/IAA transcription repressors. RBX1B binds to the C-terminal cullin-homology domain of CUL2 and recruits E2 enzyme. The leucine-rich repeat domain of TIR1 contains an inositol hexakisphosphate co-factor and recognizes auxin and the Aux/IAA polypeptide substrate through a single surface pocket. Anchored to the base of the TIR1 pocket, auxin binds to a partially promiscuous site. Docked on top of auxin, the Aux/IAA substrate peptide occupies the rest of the TIR1 pocket and completely encloses the hormone-binding site. By filling in a hydrophobic cavity at the protein interface, auxin enhances the TIR1-substrate interactions by acting as a molecular glue.

Gene Ontology: response to auxin (GO:0009733); SCF ubiquitin ligase complex (GO:0019005); auxin-activated signaling pathway (GO:0009734)

Components:
myo-inositol hexakisphosphate (CHEBI:17401), 1 copy
zinc(2+) (CHEBI:29105), 3 copies
ASK14 (SKP1-like protein 14, UniProt O81057), 1 copy
TIR1 (Protein TRANSPORT INHIBITOR RESPONSE 1, UniProt Q570C0), 1 copy
RBX1B (RING-box protein 1b, UniProt Q9M2B0), 1 copy
CUL2 (Cullin-2, UniProt Q9SRZ0), 1 copy

Ligands: indole-3-acetic acid (IAA) (CHEBI:16411)
EC: 2.3.2.27
Evidence: biological system reconstruction evidence based on inference from background scientific knowledge used in manual assertion (ECO:0005547)
References: PMID 21554755, PMID 17410169